a 6-methyl-3-oxoheptanoyl-[acp] (cpd48537) in ModelSEED biochemistry

formula C22H38N3O10PR2S, charge 0; SMILES *[NH2+][C@@H](COP(=O)([O-])OCC(C)(C)[C@@H](O)C(=O)NCCC(=O)NCCSC(=O)CC(=O)CCC(C)C)C(*)=O

Synonyms: a 6-methyl-3-oxoheptanoyl-[acyl-carrier-protein]

MetaCyc 6-Methyl-3-Oxoheptanoyl-ACP

Formed in:
- NADP + a (3R)-3-hydroxy-6-methylheptanoyl-[acp] <=> NADPH + H+ + a 6-methyl-3-oxoheptanoyl-[acp] (rxn57506)
- Malonyl-acyl-carrierprotein- + a 5-methylhexanoyl-[acp] <=> CO2 + ACP + a 6-methyl-3-oxoheptanoyl-[acp] (rxn58119)